Organism: Moritella marina (Vibrio marinus)

Member: Phosphate acyltransferase, gene plsX, UniProt Q9RA35, EC 2.3.1.274
  a fatty acyl-[ACP] + phosphate = an acyl phosphate + holo-[ACP] [RHEA:42292]
  Location: Cytoplasm
  Evidence for the pathway: by sequence model

Pathway: phospholipid metabolism (lipid metabolism) in Moritella marina (Vibrio marinus).
